Dextrorphan
Rattus norvegicus, Comparative Toxicogenomics Database, MeSH D003917

Dextrorphan binds to protein:
- Oprd1, Oprk1, Oprm1 (PMID 7562497)

Interactions in context:
- CYP2D2 protein results in increased chemical synthesis of Dextrorphan (PMID 28438436)
- [CYP2D2 protein results in increased metabolism of Dextromethorphan] which results in increased chemical synthesis of Dextrorphan (PMID 28438436)
- [Dextrorphan binds to OPRD1 protein] which results in decreased uptake of Norepinephrine (PMID 7562497)
- [Dextrorphan binds to OPRD1 protein] which results in decreased uptake of Serotonin (PMID 7562497)
- [Dextrorphan binds to OPRK1 protein] which results in decreased uptake of Norepinephrine (PMID 7562497)
- [Dextrorphan binds to OPRK1 protein] which results in decreased uptake of Serotonin (PMID 7562497)
- [Dextrorphan binds to OPRM1 protein] which results in decreased uptake of Norepinephrine (PMID 7562497)
- [Dextrorphan binds to OPRM1 protein] which results in decreased uptake of Serotonin (PMID 7562497)

Effects on cell and tissue processes:
- [[mHA11 affects xenobiotic metabolic process] which results in decreased metabolism of Dextromethorphan] which results in decreased abundance of Dextrorphan, in Microsomes, Liver (PMID 31145889)
